LFG-500 Inhibits the Invasion of Cancer Cells via Down-Regulation of PI3K/AKT/NFKB Signaling Pathway
LFG-500 Inhibits the Invasion of Cancer Cells via Down-Regulation of PI3K/AKT/NF-κB Signaling Pathway. Chenglin Li, et al. PLoS One. 2014;9(3):e91332. PMC3950212, Figure 7

. A possible mechanism underlying the inhibitory effect of LFG-500 on the invasion of cancer cells.

Candidate Homo sapiens genes, from OCR of the figure and alias matching: CHUK, MAPK9, MAPK3, MAPK8, PIK3CD, NFKB2, MAPK14, MAPK1, RELB, MAPK11, REL, NFKB1, MAPK13, JUN, MAPK10, JUND, AKT3, AKT2, PIK3CG, PIK3R3, JUNB, FOSL1, AKT1, MMP9, NFKBIA, STAT3, PIK3CB, MAPK12, PIK3R6, FOSL2, PIK3R4, PIK3R5, FOSB, PIK3CA, FOS, RELA
